MNXR181911: aldehyde dehydrogenase [NAD(P)+]

Reaction: (11Z, 13Z)-icosa-11,13-dienoate (MNXM40789) + NADPH (MNXM738702) = NADP(+) (MNXM5) + levopimaradienal (MNXM734867) + H2O (WATER)
Not balanced or not checked.
Compounds:
- (11Z, 13Z)-icosa-11,13-dienoate (MNXM40789; metacycM:CPD-9792), C20H35O2, charge -1, SMILES CCCCCC/C=C\C=C/CCCCCCCCCC(=O)[O-]
- NADPH (MNXM738702; chebi:57783), C21H26N7O17P3, charge -4, SMILES NC(=O)C1=CN([C@@H]2O[C@H](COP(=O)([O-])OP(=O)([O-])OC[C@H]3O[C@@H](N4C=NC5=C4N=CN=C5N)[C@H](OP(=O)([O-])[O-])[C@@H]3O)[C@@H](O)[C@H]2O)C=CC1
- NADP(+) (MNXM5; chebi:58349), C21H25N7O17P3, charge -3, SMILES NC(=O)C1=CC=C[N+]([C@@H]2O[C@H](COP(=O)([O-])OP(=O)([O-])OC[C@H]3O[C@@H](N4C=NC5=C4N=CN=C5N)[C@H](OP(=O)([O-])[O-])[C@@H]3O)[C@@H](O)[C@H]2O)=C1
- levopimaradienal (MNXM734867; metacycM:CPD-8707), C20H30O, charge 0, SMILES CC(C)C1=CC[C@H]2C(=C1)CCC1[C@]2(C)CCC[C@@]1(C)C=O
- H2O (WATER; mnx:WATER), H2O, charge 0, SMILES [H]O[H]
EC numbers: 1.2.1.5 (aldehyde dehydrogenase [NAD(P)(+)])

The same reaction in each source database:
- ModelSEED rxn36601 (aldehyde dehydrogenase [NAD(P)+]; ALDEHYDE-DEHYDROGENASE-NADORNOP+-RXN.c.metaexp.CPD-8707_CPD-9792_NADP_NADPH; ALDH; aldehyde:NAD(P)+ oxidoreductase): H2O + NADP + 4 H+ + levopimaradienal = NADPH + 11Z, 13Z-eicosadienoate
